Pathway figure: Active ingredients of traditional Chinese medicine inhibit NOD-like receptor protein 3 inflammasome: a novel strategy for preventing and treating heart failure
Paper: Active ingredients of traditional Chinese medicine inhibit NOD-like receptor protein 3 inflammasome: a novel strategy for preventing and treating heart failure. Ruifang Lin, et al. Front Immunol. 2025;16(NA). PMC11802527, F2
Candidate Homo sapiens genes, from OCR of the figure and alias matching: NLRP3, APOC3, IL1R1, GSDMD, RIPK1, SCIMP, LYN, SYK

Caption: Three pathways and related mechanisms of NLRP3 inflammasome activation
